Pathway: S-adenosyl-L-methionine biosynthesis
Organism: Sulfurimonas denitrificans (strain ATCC 33889 / DSM 1251) (Thiomicrospira denitrificans (strain ATCC 33889 / DSM 1251))

Class: Amino-acid biosynthesis

Sub-pathway: S-adenosyl-L-methionine from L-methionine
Step 1 of 1: S-adenosylmethionine synthase, gene metK (Suden_1777), UniProt Q30PN0, EC 2.5.1.6
  L-methionine + ATP + H2O = S-adenosyl-L-methionine + phosphate + diphosphate [RHEA:21080]
  Cofactors: Mg(2+), K(+)
  Location: Cytoplasm
  Function: Catalyzes the formation of S-adenosylmethionine (AdoMet) from methionine and ATP. The overall synthetic reaction is composed of two sequential steps, AdoMet formation and the subsequent tripolyphosphate hydrolysis which occurs prior to release of AdoMet from the enzyme.
  Evidence for the pathway: by sequence model
